Organism: Homo sapiens
Specific function: Proton-sensing receptor involved in pH homeostasis. May represents an osteoblastic pH sensor regulating cell-mediated responses to acidosis in bone. Mediates its action by association with G proteins that stimulates inositol phosphate (IP) production or Ca(2+) mobilization. The receptor is almost silent at pH 7.8 but fully activated at pH 6.8. Also functions as a metastasis suppressor gene in prostate cancer (By similarity).
Domains: 7tm_1 (PF00001)

## Gene Ontology
Biological process: positive regulation of insulin secretion involved in cellular response to glucose stimulus; cellular response to pH; negative regulation of monocyte differentiation; positive regulation of osteoclast development; G-protein coupled receptor signaling pathway; inflammatory response
Cellular component: integral to plasma membrane; plasma membrane
Molecular function: G protein-coupled receptor activity

## References
PMID 15489334, PMID 12508121, PMID 21248752, PMID 7498459, PMID 8661159, PMID 10806476, PMID 16508674, PMID 12955148, PMID 27693231

Protein: Ovarian cancer G-protein coupled receptor 1 (gene GPR68, UniProt Q15743, HMDBP13665); also called OGR-1, G-protein coupled receptor 68, GPR12A, Sphingosylphosphorylcholine receptor